TUBA4B (tubulin, alpha 4b (pseudogene))
Signalling relations curated in SPIKE. Organism: Homo sapiens.

- Member of: Tubulin alpha (family)
- Interacts with: IKBKG (Y2H) [PMID 14743216, 17145710]